CTTN
Type: protein
Organism: Homo sapiens
Identifier: Q14247
Protein name: Src substrate cortactin

Targets:
1. CTTN up-regulates Actin_cytoskeleton_reorganization (phenotype) (indirect). PMID 23015759
2. CTTN up-regulates Dendritic_spine_morphogenesis (phenotype) (indirect). PMID 14684878
3. CTTN up-regulates the activity of ARP2/3 (complex) by binding. PMID 11231575